Candidate Homo sapiens genes, from OCR of the figure and alias matching: CA1, GIP, GAPDH

Caption: Putative functions of the differentially expressed proteins in metabolic processes of rice grain development at high temperatures. Proteins of known function are shown in red text. Up-regulated proteins are marked with ↑, and the down-regulated proteins are marked with ↓. Cal, Calvin cycle; EMP, glycolytic pathway; TCA, tricarboxylic acid cycle; ADPase, ADP-glucose pyrophosphorylase (OsDP3); UDPase, UDP-glucose pyrophosphorylase (OsDP5); GBSS, granule-bound starch synthase (OsDP8); SDE, starch debranching enzyme (OsDP6); GDI, putative GDP dissociation inhibitor (OsUP19); GAPDH, d-glyceraldehyde-3-phosphate dehydrogenase (OsUP5); GAP, glyceraldehyde-3-phosphate; G-6-P (G6P), glucose 6 phosphate; UDPG, uridine diphosphoglucose; Pyr, pyruvate; Ac-CoA, acetyl-CoA; Suc Acid, succinic acid; Suc CoA, succinic-CoA; TIM, triose phosphate enzyme; 1,3-BGP, 1,3-diphosphoglyceric acid; Glu, glutamate. (This figure is available in colour at JXB online.)
Paper: Comparative proteomic analysis of differentially expressed proteins in the early milky stage of rice grains during high temperature stress. Jiang-Lin Liao, et al. J Exp Bot. 2014 Feb;65(2):655-671. PMC3904723, F7
Pathway figure: Putative functions of the differentially expressed proteins in metabolic processes of rice grain development at high temperatures
